Organism: Homo sapiens

Steps in order:

Reaction 1: POFUT2 transfers fucose to TSR domain-containing proteins
Inputs: GDP-Fuc + POFUT2 substrates
Outputs: GDP + O-fuc-proteins + H+
Takes place in: endoplasmic reticulum lumen
Catalysed by: POFUT2 [endoplasmic reticulum membrane], peptide-O-fucosyltransferase activity (EC 2.4.1.221)
The O-fucosylation of proteins containing thrombospondin type 1 repeat (TSR1) domains is carried out by protein fucosyltransferase 2 (POFUT2). Only POFUT2 recognises the consensus sequence CSXS/TCG found in TSR1 domains and the fucosyl residue is attached to the hydroxyl group of conserved serine (S) or threonine (T) residues within the consensus sequence (Chen et al. 2012). The modification was first demonstrated on thrombospondin 1 (THBS1, TSP1), found in platelets and the ECM (Hofsteenge et al. 2001, Luo et al. 2006). In humans, there are more than 60 of these TSR1 domain-containing proteins. Only the proteins with similarity to experimentally confirmed ones are listed as candidates.
Where:
  GDP-Fuc = GDP-beta-L-fucose(2-)
  POFUT2 substrates = any of ADAMTS7, ADAMTSL1, ADAMTSL4, SPON1, ADAMTS5, THBS1, ADAMTS13, CFP, ADAMTS10, ADAMTS12, ADAMTS15, ADAMTS17, ADAMTS19, ADAMTS20, ADAMTS6, ADAMTSL2, ADAMTSL3, ADAMTSL5, SBSPON, SEMA5B(1-1151), SPON2, SSPO (SSPOP), THSD1, THSD4, THSD7A, THSD7B, ADAMTS14, ADAMTS16, ADAMTS18, ADAMTS2, ADAMTS3, ADAMTS4, ADAMTS8, ADAMTS9, SEMA5A, THBS2, ADAMTS1
  O-fuc-proteins = any of O-fuc-ADAMTS13, O-fuc-ADAMTSL1, O-fuc-ADAMTSL4, O-fuc-ADAMTS5, O-fuc-ADAMTS7, O-fuc-THBS1, O-fuc-SPON1, O-fuc-CFP, O-fuc-ADAMTS10, O-fuc-ADAMTS12, O-fuc-ADAMTS15, O-fuc-ADAMTS17, O-fuc-ADAMTS19, O-fuc-ADAMTS20, O-fuc-ADAMTS6, O-fuc-ADAMTSL2, O-fuc-ADAMTSL3, O-fuc-ADAMTSL5, O-fuc-SBSPON, O-fuc-SEMA5B(1-1151), O-fuc-SPON2, O-fuc-SSPO (SSPOP), O-fuc-THSD1, O-fuc-THSD4, O-fuc-THSD7A, O-fuc-THSD7B, O-fuc-ADAMTS1, O-fuc-ADAMTS14, O-fuc-ADAMTS16, O-fuc-ADAMTS18, O-fuc-ADAMTS2, O-fuc-ADAMTS3, O-fuc-ADAMTS4, O-fuc-ADAMTS8, O-fuc-ADAMTS9, O-fuc-SEMA5A, O-fuc-THBS2
  O-fuc-ADAMTS13: with O-fucosyl-L-serine
  O-fuc-ADAMTSL1: with O-fucosyl-L-serine
  O-fuc-ADAMTSL4: with O-fucosyl-L-serine
  O-fuc-ADAMTS5: with O-fucosyl-L-serine
  O-fuc-ADAMTS7: with O-fucosyl-L-serine
  O-fuc-THBS1: with O-fucosyl-L-serine
  O-fuc-SPON1: with O-fucosyl-L-serine
  O-fuc-CFP: with O-fucosyl-L-serine
  O-fuc-ADAMTS10: with O-fucosyl-L-serine
  O-fuc-ADAMTS12: with O-fucosyl-L-serine
  O-fuc-ADAMTS15: with O-fucosyl-L-serine
  O-fuc-ADAMTS17: with O-fucosyl-L-serine
  O-fuc-ADAMTS19: with O-fucosyl-L-serine
  O-fuc-ADAMTS20: with O-fucosyl-L-serine
  O-fuc-ADAMTS6: with O-fucosyl-L-serine
  O-fuc-ADAMTSL2: with O-fucosyl-L-serine
  O-fuc-ADAMTSL3: with O-fucosyl-L-serine
  O-fuc-ADAMTSL5: with O-fucosyl-L-serine
  O-fuc-SBSPON: with O-fucosyl-L-serine
  O-fuc-SEMA5B(1-1151): with O-fucosyl-L-serine
  O-fuc-SPON2: with O-fucosyl-L-serine
  O-fuc-SSPO (SSPOP): with O-fucosyl-L-serine
  O-fuc-THSD1: with O-fucosyl-L-serine
  O-fuc-THSD4: with O-fucosyl-L-serine
  O-fuc-THSD7A: with O-fucosyl-L-serine
  O-fuc-THSD7B: with O-fucosyl-L-serine
  O-fuc-ADAMTS1: with O-fucosyl-L-serine
  O-fuc-ADAMTS14: with O-fucosyl-L-serine
  O-fuc-ADAMTS16: with O-fucosyl-L-serine
  O-fuc-ADAMTS18: with O-fucosyl-L-serine
  O-fuc-ADAMTS2: with O-fucosyl-L-serine
  O-fuc-ADAMTS3: with O-fucosyl-L-serine
  O-fuc-ADAMTS4: with O-fucosyl-L-serine
  O-fuc-ADAMTS8: with O-fucosyl-L-serine
  O-fuc-ADAMTS9: with O-fucosyl-L-serine
  O-fuc-SEMA5A: with O-fucosyl-L-serine
  O-fuc-THBS2: with O-fucosyl-L-serine
PMID: 22588082, 11067851, 16464858
Leads to: step 2

Reaction 2: B3GALTL transfers glucose to O-fucosyl-proteins
Inputs: O-fuc-proteins + UDP-Glc
Outputs: UDP + glc-fuc-proteins
Takes place in: endoplasmic reticulum lumen
Catalysed by: B3GLTC (B3GLCT) [endoplasmic reticulum membrane], glycosyltransferase activity (EC 2.4)
Human beta-1,3-glucosyltransferase-like protein (B3GALTL, HGNC Approved Gene Symbol: B3GLCT; MIM:610308; CAZy family GT31), localised on the ER membrane, glucosylates O-fucosylated proteins. The resultant glc-beta-1,3-fuc disaccharide modification on thrombospondin type 1 repeat (TSR1) domain-containing proteins is thought to assist in the secretion of many of these proteins from the ER lumen, and mediate an ER quality-control mechanism of folded TSRs (Vasudevan et al. 2015). Defects in B3GALTL can cause Peters plus syndrome (PpS; MIM:261540), an autosomal recessive disorder characterised by anterior eye chamber defects, short stature, delay in growth and mental developmental and cleft lip and/or palate (Heinonen & Maki 2009). More than 10 mutations in B3GALTL causing PsP are known (Weh et al. 2014) including the missense mutation G393E (Dassie Ajdid et al. 2009).
Where:
  UDP-Glc = UDP-alpha-D-glucose(2-)
  glc-fuc-proteins = any of glc-fuc-ADAMTS13, glc-fuc-ADAMTS7, glc-fuc-ADAMTSL1, glc-fuc-ADAMTSL4, glc-fuc-ADAMTS5, glc-fuc-THBS1, glc-fuc-SPON1, glc-fuc-CFP, glc-fuc-ADAMTS10, glc-fuc-ADAMTS12, glc-fuc-ADAMTS15, glc-fuc-ADAMTS17, glc-fuc-ADAMTS19, glc-fuc-ADAMTS20, glc-fuc-ADAMTS6, glc-fuc-ADAMTSL2, glc-fuc-ADAMTSL3, glc-fuc-ADAMTSL5, SBSPON {O-fucosyl-L-serine}, glc-fuc-SEMA5B(27-1093), glc-fuc-SPON2, glc-fuc-SSPO (SSPOP), glc-fuc-THSD1, glc-fuc-THSD4, glc-fuc-THSD7A, glc-fuc-THSD7B, glc-fuc-ADAMTS1, glc-fuc-ADAMTS14, glc-fuc-ADAMTS16, glc-fuc-ADAMTS18, glc-fuc-ADAMTS2, glc-fuc-ADAMTS3, glc-fuc-ADAMTS4, glc-fuc-ADAMTS8, glc-fuc-ADAMTS9, glc-fuc-SEMA5A, glc-fuc-THBS2
  glc-fuc-ADAMTS13: with O-fucosyl-L-serine
  glc-fuc-ADAMTS7: with O-fucosyl-L-serine
  glc-fuc-ADAMTSL1: with O-fucosyl-L-serine
  glc-fuc-ADAMTSL4: with O-fucosyl-L-serine
  glc-fuc-ADAMTS5: with O-fucosyl-L-serine
  glc-fuc-THBS1: with O-fucosyl-L-serine
  glc-fuc-SPON1: with O-fucosyl-L-serine
  glc-fuc-CFP: with O-fucosyl-L-serine
  glc-fuc-ADAMTS10: with O-fucosyl-L-serine
  glc-fuc-ADAMTS12: with O-fucosyl-L-serine
  glc-fuc-ADAMTS15: with O-fucosyl-L-serine
  glc-fuc-ADAMTS17: with O-fucosyl-L-serine
  glc-fuc-ADAMTS19: with O-fucosyl-L-serine
  glc-fuc-ADAMTS20: with O-fucosyl-L-serine
  glc-fuc-ADAMTS6: with O-fucosyl-L-serine
  glc-fuc-ADAMTSL2: with O-fucosyl-L-serine
  glc-fuc-ADAMTSL3: with O-fucosyl-L-serine
  glc-fuc-ADAMTSL5: with O-fucosyl-L-serine
  glc-fuc-SEMA5B(27-1093): with O-fucosyl-L-serine
  glc-fuc-SPON2: with O-fucosyl-L-serine
  glc-fuc-SSPO (SSPOP): with O-fucosyl-L-serine
  glc-fuc-THSD1: with O-fucosyl-L-serine
  glc-fuc-THSD4: with O-fucosyl-L-serine
  glc-fuc-THSD7A: with O-fucosyl-L-serine
  glc-fuc-THSD7B: with O-fucosyl-L-serine
  glc-fuc-ADAMTS1: with O-fucosyl-L-serine
  glc-fuc-ADAMTS14: with O-fucosyl-L-serine
  glc-fuc-ADAMTS16: with O-fucosyl-L-serine
  glc-fuc-ADAMTS18: with O-fucosyl-L-serine
  glc-fuc-ADAMTS2: with O-fucosyl-L-serine
  glc-fuc-ADAMTS3: with O-fucosyl-L-serine
  glc-fuc-ADAMTS4: with O-fucosyl-L-serine
  glc-fuc-ADAMTS8: with O-fucosyl-L-serine
  glc-fuc-ADAMTS9: with O-fucosyl-L-serine
  glc-fuc-SEMA5A: with O-fucosyl-L-serine
  glc-fuc-THBS2: with O-fucosyl-L-serine
PMID: 25544610, 19796186, 23889335

Participating genes (39): ADAMTS1, ADAMTS10, ADAMTS12, ADAMTS13, ADAMTS14, ADAMTS15, ADAMTS16, ADAMTS17, ADAMTS18, ADAMTS19, ADAMTS2, ADAMTS20, ADAMTS3, ADAMTS4, ADAMTS5, ADAMTS6, ADAMTS7, ADAMTS8, ADAMTS9, ADAMTSL1, ADAMTSL2, ADAMTSL3, ADAMTSL4, ADAMTSL5, B3GLCT, CFP, POFUT2, SBSPON, SEMA5A, SEMA5B, SPON1, SPON2, SSPOP, THBS1, THBS2, THSD1, THSD4, THSD7A, THSD7B

Pathway: O-glycosylation of TSR domain-containing proteins
Reactome R-HSA-5173214; GO: protein O-linked glycosylation via fucose (GO:0036066)

Parent pathway: O-linked glycosylation

The O-fucosylation of proteins containing thrombospondin type 1 repeat (TSR) domains is an important PTM, regulating many biological processes such as Notch signalling, inflammation, wound healing, angiogenesis amd neoplasia (Adams & Tucker 2000, Moremen et al. 2012). Fucose addition is carried out by two protein fucosyltransferases, POFUT1 and 2. Only POFUT2 recognises the consensus sequence CSXS/TCG found in TSR1 domains and the fucosyl residue is attached to the hydroxyl group of conserved serine (S) or threonine (T) residues within the consensus sequence. The modification was first demonstrated on thrombospondin 1, found in platelets and the ECM (Hofsteenge et al. 2001, Luo et al. 2006). The resulting O-fucosyl-protein is subsequently a substrate for beta-1,3-glucosyltransferase-like protein (B3GALTL), which adds a glucosyl moiety to form the rare disaccharide modification Glc-beta-1,3-Fuc. More than 60 human proteins contain TSR1 domains, The disaccharide modification has been demonstrated on a small number of these TSR1 domain-containing proteins such as thrombospondin 1 (Hofsteenge et al. 2001, Luo et al. 2006), properdin (Gonzalez de Peredo et al. 2002) and F-spondin (Gonzalez de Peredo et al. 2002). The ADAMTS (a disintegrin-like and metalloprotease domain with thrombospondin type-1 repeats) superfamily consists of 19 secreted metalloproteases (ADAMTS proteases) and at lease five ADAMTS-like proteins in humans. Five members of the ADAMTS superfamily have also had experimental confirmation of the disaccharide modification. Examples are ADAMTS13 (Ricketts et al. 2007) and ADAMTSL1 (Wang et al. 2007). In the two reactions described here, the TSR1 domain-containing proteins with similarity to the experimentally confirmed ones are included as putative substrates.
PMID: 11067851, 22722607, 10842357, 17395588, 12096136, 17395589, 16464858